CDP-diacylglycerol degradation in Salmonella paratyphi A (strain AKU_12601)

Class: Phospholipid metabolism

Sub-pathway: phosphatidate from CDP-diacylglycerol
Step 1 of 1: CDP-diacylglycerol pyrophosphatase, gene cdh (SSPA3635), UniProt B5BJI4, EC 3.6.1.26
  a CDP-1,2-diacyl-sn-glycerol + H2O = a 1,2-diacyl-sn-glycero-3-phosphate + CMP + 2 H(+) [RHEA:15221]
  Location: Cell inner membrane; Single-pass membrane protein
  Evidence for the pathway: by sequence model
